Curated chemical-gene interactions, Comparative Toxicogenomics Database
Organism: Homo sapiens

Interactions in context:
- the compound inhibits the reaction [S100B protein results in increased expression of AGER mRNA] (PMID 17327432)
- the compound inhibits the reaction [S100B protein results in increased expression of CCL2 mRNA] (PMID 17327432)
- the compound inhibits the reaction [S100B protein results in increased expression of CCL2 protein] (PMID 17327432)
- the compound inhibits the reaction [S100B protein results in increased expression of CXCL10 mRNA] (PMID 17327432)
- the compound inhibits the reaction [S100B protein results in increased expression of CYBB mRNA] (PMID 17327432)
- the compound inhibits the reaction [S100B protein results in increased degradation of NFKBIA protein] (PMID 17327432)
- the compound inhibits the reaction [TNF protein results in increased degradation of NFKBIA protein] (PMID 17327432)
- the compound inhibits the reaction [S100B protein results in increased expression of PTGS2 mRNA] (PMID 17327432)
- the compound inhibits the reaction [S100B protein affects the localization of RELA protein] (PMID 17327432)
- the compound inhibits the reaction [TNF protein affects the localization of RELA protein] (PMID 17327432)

Compound: LR-90 (MeSH C485003)
